HIPK3 (Homo sapiens): relations recorded in Comparative Toxicogenomics Database
Gene-to-gene relations here were derived automatically, often by joining two papers through a shared chemical. They need not mean that one gene acts on the other.

HIPK3 has its state changed by AQP7 [PMID 11972053, 32406909]; AQP9 [PMID 11972053, 19341753, 32406909]; AS3MT [PMID 28537708, 32406909]; CTSL [PMID 23968587, 32406909]; GSTO1 [PMID 16930657, 32406909]; PNP [PMID 12928150, 19248796, 32406909]; SLCO1B1 [PMID 16479312, 32406909].
HIPK3 is affected by CGP 52608 [PMID 28238834]; FR900359 [PMID 37730182]; MeIQx [PMID 20816883]; aflatoxin B1 [PMID 27153756]; all-trans-retinoic acid [PMID 23724009]; aristolochic acid A [PMID 33212167]; arsenite(3-) [PMID 32406909]; atrazine [PMID 22378314]; benzo[a]pyrene [PMID 20106945, 21632981, 22228805, 22316170]; benzo[a]pyrene diol epoxide I [PMID 20382639]; bisphenol A [PMID 29275510, 33221593]; cisplatin [PMID 27392435]; crocidolite asbestos [PMID 17331233]; cyclosporin A [PMID 25562108]; doxorubicin [PMID 29803840]; ethyl methanesulfonate [PMID 23649840]; formaldehyde [PMID 23649840]; fulvestrant [PMID 31601247]; lead(0) [PMID 28903495]; lipopolysaccharide [PMID 36052886]; methyl methanesulfonate [PMID 23649840]; methylmercury chloride [PMID 28001369]; silicon dioxide [PMID 23806026]; trichostatin A [PMID 28542535]; urethane [PMID 28818685].
HIPK3 is affected by valproic acid [PMID 29154799].
HIPK3 is in a complex with G3BP1; RORA.